# yocFG

Organism: Bacillus subtilis 168
Source: DBTBS 4.1

Genes
Genes Synonyms Direction Genome position Function COG ID
yocF desK + 2089785..2090897

 
yocG desR + 2090916..2091515

yocG-BAC  

Operon evidence: Northern blotting (1.9 kb)
Reference: Aguilar PS, et al. (2001), Genbank AF027868

Promoters

No Data

Terminator

Terminator sequence Absolute position Position from stop codon Free energy [kcal/mol] Downstream of
AAAAAGGATCTTGGCATCTGCCAGGATCCTTTTTGTTAACCTGA
     >>>>>>>>>>    <<<<<<<<<<
2092309..2092332
794..817
-19.7
yocG
